Caption: In SST-expressing neurons, SST and GABA are known to be colocalized and coreleased. SST (yellow dots) and GABA (gray dots)-containing vesicles are first delivered to the presynaptic terminal and released in a calcium-dependent manner through exocytosis. It has been reported that more time and higher calcium levels are needed to release SST from SST+ neurons with higher activity than GABA, as SST is usually delivered in dense-core vesicles (yellow circles). Furthermore, glutamate (blue dots) released from nearby glutamatergic neurons can evoke the release of SST and GABA by activating AMPA/NMDA receptors on axon terminals. Released GABA can inhibit GABA release and SST release through activation of GABAB autoreceptors and heteroreceptors, respectively. Released SST can bind to SSTR subtypes 1–5 expressed on postsynaptic neurons and then inhibit calcium influx. This eventually leads to the reduced excitability of postsynaptic neurons through a downstream signaling pathway.
Paper: The role of neuropeptide somatostatin in the brain and its application in treating neurological disorders. You-Hyang Song, et al. Exp Mol Med. 2021 Mar;53(3):328-338. PMC8080805, F3
Pathway figure: SST release in the presynaptic terminal of an SST+ IN
